A compound

Properties:
  Formula: C10H9NO
  Exact mass: 159.0684
  Mol weight: 159.18

This compound is 3-Methyl-quinolin-2-ol.
KEGG compound C06345

Cross-references:
  PubChem: 8581
  ChEBI: 1588
  PDB-CCD: J5I[PDBj]
  NIKKAJI: J112.924D
